Evolutionary Profile for (Host and Viral) MLKL Indicates Its Activities as a Battlefront for Extensive Counteradaptation
Evolutionary Profile for (Host and Viral) MLKL Indicates Its Activities as a Battlefront for Extensive Counteradaptation. Suzette N Palmer, et al. Mol Biol Evol. 2021 Dec;38(12):5405-5422. PMC8662602, F1

Cell death pathways and host defense. (A) Apoptosis is a regulated cell death pathway that acts as a key line of host defense against pathogens, which is executed by caspases via an extrinsic or intrinsic route (). (B) Necroptosis is an alternative regulated cell death pathway triggered by suppression of death receptor-mediated apoptosis by pathogens () such as poxviruses. E3 () and vMLKL () are recently described poxvirus factors that counteract necroptotic signaling.

Possible Homo sapiens genes, matched automatically to the figure's text: RIPK1, RIPK3, MLKL, ZBP1
Possible Mus musculus genes, matched automatically to the figure's text: Ripk1, Ripk3, Mlkl, Zbp1
